iEcHS_1320: Transport
Organism: Escherichia coli HS
14 reactions and 9 genes.

1. Octadecenoate transport via proton symport (OCDCEAt2pp)
   H+ [periplasm] + Octadecenoate (n-C18:1) [periplasm] → H+ [cytosol] + Octadecenoate (n-C18:1) [cytosol]
   Genes: EcHS_A2497
   MetaNetX MNXR102143

2. Glycine betaine transport via proton symport (periplasm) (GLYBt2pp_copy2)
   Glycine betaine [periplasm] + H+ [periplasm] ⇌ Glycine betaine [cytosol] + H+ [cytosol]
   Genes: proP
   MetaNetX MNXR100315

3. Octadecanoate transport via proton symport (OCDCAt2pp)
   H+ [periplasm] + Octadecanoate (n-C18:0) [periplasm] → H+ [cytosol] + Octadecanoate (n-C18:0) [cytosol]
   Genes: EcHS_A2497
   MetaNetX MNXR102142

4. L-gulonate transport (GULNLtex)
   L-gulonate [extracellular space] ⇌ L-gulonate [periplasm]
   Genes: phoE or ompN or ompC
   MetaNetX MNXR100474

5. Hexadecanoate transport via proton symport (HDCAt2pp)
   H+ [periplasm] + Hexadecanoate (n-C16:0) [periplasm] → H+ [cytosol] + Hexadecanoate (n-C16:0) [cytosol]
   Genes: EcHS_A2495
   MetaNetX MNXR100583

6. Tetradecanoate transport via proton symport (TTDCAt2pp)
   H+ [periplasm] + Tetradecanoate (n-C14:0) [periplasm] → H+ [cytosol] + Tetradecanoate (n-C14:0) [cytosol]
   Genes: EcHS_A2499
   MetaNetX MNXR104971

7. 1-deoxy-d-xyluose transport (DXYLUDtex)
   1-deoxy-D-xylulose [extracellular space] ⇌ 1-deoxy-D-xylulose [periplasm]
   Genes: phoE or ompN or ompC
   Rhea 28449, 28448; MetaNetX MNXR97833

8. Dodecanoate transport via proton symport (DDCAt2pp)
   Dodecanoate (n-C12:0) [periplasm] + H+ [periplasm] → Dodecanoate (n-C12:0) [cytosol] + H+ [cytosol]
   Genes: EcHS_A2499
   MetaNetX MNXR97210

9. Nicotinamide riboside transport (RNAMtpp)
   N Ribosylnicotinamide [periplasm] → N Ribosylnicotinamide [cytosol]
   Genes: pnuC
   Rhea 33166, 33165; MetaNetX MNXR104059

10. Myo-inositol transport (INOSTtpp)
   H+ [periplasm] + Myo-Inositol [periplasm] → H+ [cytosol] + Myo-Inositol [cytosol]
   MetaNetX MNXR100841

11. Inositol transport in via proton symport (INSTt2)
   H+ [extracellular space] + Myo-Inositol [extracellular space] ⇌ H+ [cytosol] + Myo-Inositol [cytosol]
   MetaNetX MNXR100841

12. Tricarballylate transport into periplasm (TCBt2ex)
   Tricarballylate [extracellular space] → Tricarballylate [periplasm]
   MetaNetX MNXR104738

13. L-leucine transport in via sodium symport (LEUt4rpp)
   L-Leucine [periplasm] + Sodium [periplasm] ⇌ L-Leucine [cytosol] + Sodium [cytosol]
   Genes: brnQ
   Rhea 29264, 29263; MetaNetX MNXR101056

14. 4-hydroxy-L-threonine transport (4HTHRtex)
   4-Hydroxy-L-threonine [extracellular space] ⇌ 4-Hydroxy-L-threonine [periplasm]
   Genes: phoE or ompN or ompC
   MetaNetX MNXR95025

Genes: EcHS_A2497, proP, phoE, ompN, ompC, EcHS_A2495, EcHS_A2499, pnuC, brnQ